# FANCB
Organism: Homo sapiens
Identifier: Q8NB91
Protein name: Fanconi anemia group B protein

Regulation collected from pathway and interaction resources:
Signalling regulators without a cited paper, each activates FANCB: ATR, CHEK1, FANCD2, FANCI [Wang]

Intercellular roles and location: intracellular